cob(II)alamin-[corrinoid adenosyltransferase] (cpd42759) in ModelSEED biochemistry

Formed in:
- Vitamin B12r + apo-[corrinoid adenosyltransferase] <=> cob(II)alamin-[corrinoid adenosyltransferase] (rxn54159)
Consumed in:
- Reduced electron-transferring flavoprotein + 2 cob(II)alamin-[corrinoid adenosyltransferase] <=> 3 H+ + oxidized [electron-transfer flavoprotein] + 2 cob(I)alamin-[corrinoid adenosyltransferase] (rxn54160)